Organism: Homo sapiens

Steps in order:

Step 1: Cdc6 protein is phosphorylated by CDK
Equation: ATP + CDC6 → ADP + p-CDC6
Location: nucleoplasm
Enzyme or catalyst: CCNA:p-T160-CDK2,CCNE:p-T160-CDK2, cyclin-dependent protein serine/threonine kinase activity (EC 2.7.11.22)
At the beginning of this reaction, 1 molecule of 'CDC6', and 1 molecule of 'ATP' are present. At the end of this reaction, 1 molecule of 'ADP', and 1 molecule of 'phosphorylated Cdc6' are present.
This reaction takes place in the 'nucleus' and is mediated by the 'kinase activity' of 'CDK'.
Where:
  p-CDC6: with phosphorylated residue
  CCNA:p-T160-CDK2,CCNE:p-T160-CDK2 = any of CCNA:p-T160-CDK2, Cyclin E:p-T160-CDK2
  CCNA:p-T160-CDK2 = complex of p-T160-CDK2, CCNA
  p-T160-CDK2: with O-phospho-L-threonine at 160
  CCNA = any of CCNA1, CCNA2
  Cyclin E:p-T160-CDK2 = complex of p-T160-CDK2, Cyclin E
  Cyclin E = any of CCNE1, CCNE2
Evidence (PubMed): 10339564
Leads to: step 2

Step 2: Phosphorylated Cdc6 is exported from the nucleus
Equation: p-CDC6 [nucleoplasm] → p-CDC6 [cytosol]
In this reaction, 1 molecule of 'phosphorylated Cdc6' is translocated from nucleoplasm to cytosol.
This movement of the molecule occurs through the 'nuclear pore'.
Evidence (PubMed): 10339564
Leads to: step 3

Step 3: Cytoplasmic phosphorylated Cdc6 is ubiquitinated by the anaphase-promoting complex
Equation: ATP + p-CDC6 + ubiquitin → ubiquitinated Cdc6
Location: cytosol
Enzyme or catalyst: phospho-APC/C:Cdh1 complex, ubiquitin protein ligase activity (EC 2.3.2.-)
At the beginning of this reaction, 1 molecule of 'phosphorylated Cdc6', 1 molecule of 'ubiquitin', and 1 molecule of 'ATP' are present. At the end of this reaction, 1 molecule of 'ubiquitinated Cdc6' is present.
This reaction takes place in the 'cytosol' and is mediated by the 'endopeptidase activity' of 'anaphase-promoting complex (APC)'.
Where:
  ubiquitin = any of RPS27A(1-76), UBA52(1-76), UBB(1-76), UBB(77-152), UBB(153-228), UBC(1-76), UBC(77-152), UBC(153-228), UBC(229-304), UBC(305-380), UBC(381-456), UBC(457-532), UBC(533-608), UBC(609-684)
  ubiquitinated Cdc6 = complex of Cdc6, ubiquitin
  phospho-APC/C:Cdh1 complex = complex of phosphorylated anaphase promoting complex (APC/C), FZR1
  phosphorylated anaphase promoting complex (APC/C) = complex of UBE2C, UBE2S, ANAPC4, ANAPC10, ANAPC16, CDC16, UBE2D1, ANAPC15, ANAPC2, ANAPC1, UBE2E1, ANAPC7, CDC27, CDC23, Cdc26, ANAPC11, ANAPC5
Evidence (PubMed): 10995389
Leads to: step 4

Step 4: Ubiquitinated Cdc6 is degraded by the proteasome
Equation: ubiquitinated Cdc6 → ubiquitin
Location: cytosol
Enzyme or catalyst: 26S proteasome, endopeptidase activity
At the beginning of this reaction, 1 molecule of 'ubiquitinated Cdc6' is present. At the end of this reaction, 1 molecule of 'ubiquitin' is present.
This reaction takes place in the 'cytosol' and is mediated by the 'endopeptidase activity' of '26S proteasome'.
Where:
  26S proteasome = complex of 20S CP, 19S regulatory particle
  20S CP = complex of 2 20S CP inner ring, 2 20S CP outer ring
  20S CP inner ring = complex of PSMB3, PSMB7, PSMB5, PSMB6, PSMB4, PSMB2, PSMB1
  20S CP outer ring = complex of PSMA6, PSMA3, PSMA7, PSMA1, PSMA5, PSMA2, PSMA4
  19S regulatory particle = complex of 19S RP lid, 19S RP base
  19S RP lid = complex of PSMD8, LP2
  LP2 = complex of 19S RP Lid Module 1, 19S RP LP3
  19S RP Lid Module 1 = complex of PSMD11, RPN8:RPN5:RPN9:RPN11
  RPN8:RPN5:RPN9:RPN11 = complex of PSMD14, PSMD7, PSMD12, PSMD13
  19S RP LP3 = complex of PSMD6, PSMD3, SEM1
  19S RP base = complex of ADRM1, PSMD1, RPT5:RPT4, PSMC2:PSMC1:PSMD2, RPT3:RPT6
  RPT5:RPT4 = complex of PSMC6, PSMC3
  PSMC2:PSMC1:PSMD2 = complex of RPT1:RPT2, PSMD2
  RPT1:RPT2 = complex of PSMC1, PSMC2
  RPT3:RPT6 = complex of PSMC5, PSMC4
Evidence (PubMed): 11046155

Members (60): ADRM1, ANAPC1, ANAPC10, ANAPC11, ANAPC15, ANAPC16, ANAPC2, ANAPC4, ANAPC5, ANAPC7, CCNA1, CCNA2, CCNE1, CCNE2, CDC16, CDC23, CDC26, CDC27, CDC6, CDK2, FZR1, PSMA1, PSMA2, PSMA3, PSMA4, PSMA5, PSMA6, PSMA7, PSMB1, PSMB2, PSMB3, PSMB4, PSMB5, PSMB6, PSMB7, PSMC1, PSMC2, PSMC3, PSMC4, PSMC5, PSMC6, PSMD1, PSMD11, PSMD12, PSMD13, PSMD14, PSMD2, PSMD3, PSMD6, PSMD7, PSMD8, RPS27A, SEM1, UBA52, UBB, UBC, UBE2C, UBE2D1, UBE2E1, UBE2S

These steps make up the pathway: CDK-mediated phosphorylation and removal of Cdc6
Reactome R-HSA-69017

Part of: Switching of origins to a post-replicative state

As cells enter S phase, HsCdc6p is phosphorylated by CDK promoting its export from the nucleus (see Bell and Dutta 2002).
Evidence (PubMed): 11046155, 12045100